Ccdc154 mouse PMID:33614666
GO-CAM causal activity model. Organism: Mus musculus.

Activities:
1. activity of Ccdc154 [PMID 33614666]
   occurs in: otic capsule [PMID 33614666]
   is causally upstream of or within bone remodeling [PMID 33614666]
2. activity of Ccdc154 [PMID 33614666]
   is causally upstream of or within sensory perception of sound [PMID 33614666]

Gene products: Ccdc154